mob1a (ZFIN:ZDB-GENE-030131-6506)
Organism: Danio rerio
Type: Gene Ontology causal activity model

Annotated activities:
- mob1a acts causally upstream of or within cell population proliferation [mutant phenotype: PMID 19247963]
- mob1a acts causally upstream of or within central nervous system development [mutant phenotype: PMID 19247963]
- mob1a acts causally upstream of or within chordate embryonic development [mutant phenotype: PMID 19247963]
- mob1a acts causally upstream of or within somitogenesis [mutant phenotype: PMID 19247963]
Other statements:
- mob1a has no recorded location [no data found: GO_REF:0000015]